Pathway figure: Two proposed initiation models of canonical Wnt/Beta-catenin signalling pathways
Paper: Near-membrane ensemble elongation in the proline-rich LRP6 intracellular domain may explain the mysterious initiation of the Wnt signaling pathway. Chengcheng Liu, et al. BMC Bioinformatics. 2011;12(Suppl 13):S13-S13. PMC3278829, F1
Candidate Homo sapiens genes, from OCR of the figure and alias matching: WNT1, WNT2, WNT2B, WNT3, WNT3A, WNT4, WNT6, WNT7A, WNT7B, WNT8A, WNT8B, WNT9A, WNT9B, WNT10A, WNT10B, WNT11, WNT16, WNT5A, WNT5B, RPSA, LRP1, PTPRA, MVP, LRP6, DVL1, DVL1P1, DVL2, DVL3, GSK3A, GSK3B, AXIN1, AXIN2

Caption: Two proposed initiation models of canonical Wnt/β-catenin signalling pathways. In the sequential recruitment/amplification model (left), Wnt-induced FZD-LRP6 complex formation promotes initial LRP6 phosphorylation via DVL recruitment of the AXIN-GSK3 complex. Initial LRP6 phosphorylation provides docking sites and thereby recruits additional AXIN-GSK3 complex to promote further LRP6 phosphorylation if LRP6 multimerizes. In the signalosome/aggregation model (right), Wnt induces clustering of LRP6, leading to its phosphorylation by CK1 and subsequently by GSK3 and recruitment of AXIN.
